# hsa-miR-1268a
Organism: Homo sapiens
Identifier: MIMAT0005922

Regulation collected from pathway and interaction resources:
1. MYCN (N-myc proto-oncogene protein) represses transcription of hsa-miR-1268a [TransmiR; PMID 27167114]